Glutamate and glutamine metabolism

Organism: Homo sapiens
Source: Reactome R-HSA-8964539; GO: obsolete L-amino acid metabolic process (GO:0170033)

These reactions mediate the synthesis of glutamate and glutamine from ammonia and TCA cycle intermediates and allow the utilization of the carbon atoms from these amino acids for glucose synthesis under fasting conditions. These reactions also provide a means to collect nitrogen, both as ammonia and as amino groups, and direct it towards urea synthesis. Transamination, the conversion of an amino acid to the corresponding alpha-keto acid coupled to the conversion of a molecule of 2-oxoglutarate (alpha-ketoglutarate) to glutamate, is the first step in the catabolism of most amino acids. Transamination reactions are freely reversible so they also provide a means to balance concentrations of various amino acids and 2-oxo (alpha-keto) acids in the cell (Felig 1975; Häussinger 1990; Owen et al. 1979).
Evidence (PubMed): 2205732, 1094924, 371355

Parent pathway: Amino acid and derivative metabolism

Steps, following the curated links (steps without a link are placed after those that make their inputs):

Step 1: glutamate + NH4+ + ATP => glutamine + ADP + orthophosphate [GLUL]
Inputs: L-Glu + NH4+ + ATP
Outputs: ADP + L-Gln + Pi + H+
Takes place in: cytosol
Catalysed by: GLUL decamer, glutamine synthetase activity (EC 6.3.1.2)
Cytosolic glutamine synthetase (glutamate-ammonia ligase - GLUL) catalyzes the reaction of glutamate, ammonia, and ATP to form glutamine, ADP, and orthophosphate. The enzyme is a decamer (Krajewski et al. 2008). Mutations in the gene encoding GLUL cause glutamine deficiency in vivo (Haberle et al. 2005).
Where:
  L-Glu = L-glutamate(1-)
  L-Gln = L-glutamine zwitterion
  GLUL decamer = complex of 10 GLUL
Evidence (PubMed): 18005987, 16267323
Follows, from another pathway: glutamate uptake by astrocytes (in Astrocytic Glutamate-Glutamine Uptake And Metabolism)
Next: step 14
Leads on, in another pathway, to: Glutamine transport from astrocytes (in Astrocytic Glutamate-Glutamine Uptake And Metabolism)

Step 2: glutamine + H2O => glutamate + NH4+ (GLS)
Inputs: L-Gln + H2O
Outputs: NH4+ + L-Glu
Takes place in: mitochondrial matrix
Catalysed by: GLS dimers, glutaminase activity (EC 3.5.1.2)
Mitochondrial glutaminase (GLS) catalyzes the hydrolysis of glutamine to yield glutamate and ammonia. Two GLS enzymes have been identified, one abundantly expressed in the liver (GLS - Elgadi et al. 1999) and one abundantly expressed in kidney (GLS2 - Gomez-Fabre et al. 2000). Their biochemical properties are similar. The enzymes are inferred to function as dimers based on unpublished crystallographic data for GLS (PDB 3CZD) and studies of glutaminase enzyme purified from Ehrlich Ascites cells (Quesada et al. 1988).
Where:
  GLS dimers = any of GLS dimer, GLS2 dimer
  GLS dimer = complex of 2 GLS
  GLS2 dimer = complex of 2 GLS2
Evidence (PubMed): 11015561, 3214421, 10620514
Follows, from another pathway: Transport of L-Glutamine (cytosol) to mitochondrial matrix (in Glutamate Neurotransmitter Release Cycle); Glutamine transport from astrocytes (in Astrocytic Glutamate-Glutamine Uptake And Metabolism); TP53 stimulates GLS2 transcription (in TP53 Regulates Metabolic Genes)
Next: step 9, step 3, step 6, step 12
Leads on, in another pathway, to: L-Glutamate loading of synaptic vesicle (in Glutamate Neurotransmitter Release Cycle); Tranport of L-Glutamate (mitochondrial matrix) to cytosol (in Glutamate Neurotransmitter Release Cycle)

Step 3: GOT2 transaminates OA and L-Glu
Inputs: OA + L-Glu
Outputs: L-Asp + 2OG
Takes place in: mitochondrial matrix
Catalysed by: GOT2 dimer, L-aspartate:2-oxoglutarate transaminase activity (EC 2.6.1.1)
Mitochondrial GOT2 (glutamate oxaloacetate transaminase 2, also known as aspartate aminotransferase, mitochondrial) catalyzes the reversible transamination of oxaloacetate (OA) and glutamate (L-Glu) to form aspartate (L-Asp) and 2-oxoglutarate (2-OG, alpha-ketoglutarate) (Martini et al. 1985). The active form of the enzyme is a homodimer of GOT2 monomers each conjugated with pyridoxal phosphate on lysine residue 279 (Jiang et al., 2016). Mutations in MDH1 can cause a form of early-onset epileptic encephalopathy (DEE82, MIM:618721; van Karnebeek et al. 2019).
Where:
  OA = oxaloacetate(2-)
  L-Asp = L-aspartate(1-)
  2OG = 2-oxoglutarate(2-)
  GOT2 dimer = complex of 2 PXLP-K279-GOT2
  PXLP-K279-GOT2: with N6-pyridoxal phosphate-L-lysine at 279
Evidence (PubMed): 26902786, 4052435, 31422819
Follows, from another pathway: SLC25A18,22 import L-Glu, H+ (in SLC-mediated transport of neurotransmitters); PC carboxylates PYR to OA (in Gluconeogenesis); MDH2 dimer dehydrogenates MAL (in Citric acid cycle (TCA cycle)); SLC25A12,13 exchange L-Glu and L-Asp (in Malate-aspartate shuttle)
Leads on, in another pathway, to: SLC25A11 exchanges 2-OG and MAL (in Malate-aspartate shuttle); SLC25A12,13 exchange L-Glu and L-Asp (in Malate-aspartate shuttle); Exchange of cytosolic 2-oxoadipate for mitochondrial 2-oxoglutarate (in Lysine catabolism)

Step 4: 2-oxoglutarate + L-ornithine => L-glutamate + L-glutamate 5-semialdehyde
Inputs: L-Orn + 2OG
Outputs: L-Glu5S + L-Glu
Takes place in: mitochondrial matrix
Catalysed by: OAT hexamer, L-ornithine transaminase activity (EC 2.6.1.13)
Mitochondrial ornithine aminotransferase (OAT) catalyzes the reversible reaction of ornithine and alpha-ketoglutarate to form glutamate semialdehyde and glutamate (Ohura et al. 1982). The active enzyme is a hexamer (Shen et al. 1998). Inherited OAT deficiency leads to ornithine accumulation in vivo and gyrate atrophy of the choroid and retina (Brody et al. 1992; Valle and Simell 2001).
Where:
  L-Orn = L-ornithinium(1+)
  L-Glu5S = L-glutamic 5-semialdehyde zwitterion
  OAT hexamer = complex of 6 PXLP-OAT(26-439)
  PXLP-OAT(26-439): with N6-pyridoxal phosphate-L-lysine at 292
Evidence (PubMed): 1737786, 6819292, 9514741
Follows, from another pathway: L-citrulline(in) + L-ornithine(out) + H(+)(in) = L-citrulline(out) + L-ornithine(in) + H(+)(out) (in Urea cycle)
Next: step 7, step 6

Step 5: 2-oxoglutarate + H(+) + NADH + NH4(+) => H2O + L-glutamate + NAD(+)
Inputs: NH4+ + NAD(P)H + 2OG + H+
Outputs: NAD(P)+ + H2O + L-Glu
Takes place in: mitochondrial matrix
Catalysed by: GLUD hexamer, L-glutamate dehydrogenase [NAD(P)+] activity (EC 1.4.1.3)
Activators (+): ADP
Inhibited by: GTP
Mitochondrial glutamate dehydrogenase 1 (GLUD1) catalyzes the reversible reaction of 2-oxoglutarate, NAD(P)H + H+, and ammonia to form glutamate and NAD(P)+ (Fang et al. 2002). Mature GLUD1 protein lacks the 53 aminoterminal residues of the nascent protein (Julliard and Smith 1979), which function as a mitochondrial import signal. The active form of the enzyme is a hexamer, allosterically activated by ADP and inhibited by GTP (Fang et al. 2002; Smith et al. 2002). GLUD2 is inferred to catalyze the same reaction based on its structural similarity to GLUD1.
Where:
  NAD(P)H = any of NADH, NADPH
  NAD(P)+ = any of NAD, NADP+
  GLUD hexamer = complex of 6 GLUD
  GLUD = any of GLUD1, GLUD2
Evidence (PubMed): 429360, 12054821, 11903050
Next: step 6

Step 6: ATP + H(+) + L-glutamate + NADPH => ADP + L-glutamate 5-semialdehyde + NADP(+) + phosphate
Inputs: NADPH + ATP + L-Glu + H+
Outputs: L-Glu5S + Pi + NADP+ + ADP
Takes place in: mitochondrial matrix
Catalysed by: P5CS dimers [mitochondrial inner membrane], delta1-pyrroline-5-carboxylate synthetase (NADP+) activity
Delta-1-pyrroline-5-carboxylate synthetase associated with the inner mitochondrial membrane catalyzes the two-step reaction that converts glutamate, ATP, and NADPH + H+ to L-glutamate gamma-semialdehyde, NADP+, ADP, and orthophosphate. Two P5CS isoforms have been identified; both are active when expressed in enzyme-deficient cells in culture (Hu et al. 1999). Unpublished crystallographic data (PDB 2H5G) indicate that the enzyme is a dimer.
Where:
  P5CS dimers = any of P5CS long isoform, dimer, P5CS short isoform, dimer
  P5CS long isoform, dimer = complex of 2 ALDH18A1-1
  P5CS short isoform, dimer = complex of 2 ALDH18A1-2
Evidence (PubMed): 10037775
Next: step 7, step 12

Step 7: L-glutamate gamma-semialdehyde <=> L-1-pyrroline-5-carboxylate
Inputs: L-Glu5S
Outputs: H2O + 1PYR-5COOH + H+
Takes place in: mitochondrial matrix
The interconversion of glutamate 5-semialdehyde (L-GluSS) and (S)-1-pyrroline-5-carboxylate (1PYR-5COOH) is a spontaneous reaction (Scriver et al. 2001).
Where:
  1PYR-5COOH = (S)-1-pyrroline-5-carboxylate
Next: step 8, step 10, step 11

Step 8: PYCR1 decamer reduces (S)-1-pyrroline-5-carboxylate to L-Pro
Inputs: NADH + 1PYR-5COOH + 2 H+
Outputs: L-Pro + NAD
Takes place in: mitochondrial matrix
Catalysed by: PYCR1 decamer, pyrroline-5-carboxylate reductase activity (EC 1.5.1.2)
Pyrroline-5-carboxylate reductase 1 (PYCR1) catalyzes the reaction of (S)-1-pyrroline-5-carboxylate with NADH + H+ to form proline and NAD+ (De Ingeniis et al. 2012). The active enzyme is a homodecamer (Meng et al. 2006). Subcellular fractionation (De Ingeniis et al. 2012) and co-localization studies (Reversade et al. 2009) indicate that PYCR1 is mitochondrial. The enzyme’s higher reaction rate with NADH than NADPH as cofactor, and its competitive inhibition by the product proline suggest that its main physiological function is production of proline (Meng et al. 2006). Its deficiency is associated with cutis laxa (Reversade et al. 2009).
Where:
  L-Pro = L-proline zwitterion
  PYCR1 decamer = complex of 10 PYCR1
Evidence (PubMed): 23024808, 16730026, 19648921
Next: step 9

Step 9: H2O + L-glutamate + NAD(+) => 2-oxoglutarate + H(+) + NADH + NH4(+)
Inputs: NAD(P)+ + H2O + L-Glu
Outputs: NH4+ + NAD(P)H + 2OG + H+
Takes place in: mitochondrial matrix
Catalysed by: GLUD hexamer, L-glutamate dehydrogenase [NAD(P)+] activity (EC 1.4.1.3)
Activators (+): ADP
Inhibited by: GTP
Mitochondrial glutamate dehydrogenase 1 (GLUD1) catalyzes the reversible reaction of glutamate and NAD(P)+ to form 2-oxoglutarate, NAD(P)H + H+, and ammonia (Fang et al. 2002). Mature GLUD1 protein lacks the 53 aminoterminal residues of the nascent protein (Julliard and Smith 1979), which function as a mitochondrial import signal. The active form of the enzyme is a hexamer, allosterically activated by ADP and inhibited by GTP (Fang et al. 2002; Smith et al. 2002). GLUD2 is inferred to catalyze the same reaction based on its structural similarity to GLUD1.
Evidence (PubMed): 429360, 12054821, 11903050

Step 10: PYCR2 decamer reduces (S)-1-pyrroline-5-carboxylate to L-Pro
Inputs: NADPH + 1PYR-5COOH + 2 H+
Outputs: L-Pro + NADP+
Takes place in: cytosol
Catalysed by: PYCR2 decamer, pyrroline-5-carboxylate reductase activity (EC 1.5.1.2)
Pyrroline-5-carboxylate reductase 2 (PYCR2) catalyzes the reaction of (S)-1-pyrroline-5-carboxylate with NADPH + H+ to form proline and NADP+ (Merrill et al. 1989). The active enzyme is inferred to be a homodecamer by virtue of its similarity to PYCR1 (Meng et al. 2006). The enzyme is found in erythrocytes (Merrill et al. 1989), consistent with a cytosolic localization. The enzyme’s high affinity for NADPH and its inhibition by NADP+ but not by proline suggest that its physiological role is regulation of the NADP+/NADPH ratio and intracellular redox potential (Meng et al. 2006). Its deficiency is associated with microcephaly and hypomyelination (Nakayama et al. 2015).
Where:
  PYCR2 decamer = complex of 10 PYCR2
Evidence (PubMed): 23024808, 25865492, 2722838, 9514741

Step 11: (S)-1-pyrroline-5-carboxylate + NADPH + H+ => L-Pro + NADP+
Inputs: NADPH + 1PYR-5COOH + 2 H+
Outputs: L-Pro + NADP+
Takes place in: cytosol
Catalysed by: PYCR3 decamer, pyrroline-5-carboxylate reductase activity (EC 1.5.1.2)
Cytosolic pyrroline-5-carboxylate reductase 3 (PYCR3) (also known as Pyrroline-5-carboxylate reductase-like (PYCRL)) catalyzes the reaction of (S)-1-pyrroline-5-carboxylate with NADPH + H+ to form proline and NADP+ (De Ingeniis et al. 2012). Distinct roles have been suggested for PYCR3 versus PYCR1 and 2 enzymes in proline synthesis in melanoma cell lines (De Ingeniis et al. 2012); the physiological role of PYCR3 in normal tissue is less clear.
Where:
  PYCR3 decamer = complex of 10 PYCR3
Evidence (PubMed): 23024808, 2722838

Step 12: L-glutamate + L-glutamate 5-semialdehyde => 2-oxoglutarate + L-ornithine
Inputs: L-Glu5S + L-Glu
Outputs: L-Orn + 2OG
Takes place in: mitochondrial matrix
Catalysed by: OAT hexamer, L-ornithine transaminase activity (EC 2.6.1.13)
Mitochondrial ornithine aminotransferase (OAT) catalyzes the reversible reaction of glutamate semialdehyde and glutamate to form ornithine and alpha-ketoglutarate (Ohura et al. 1982). The active enzyme is a hexamer (Shen et al. 1998). Inherited OAT deficiency leads to ornithine accumulation in vivo and gyrate atrophy of the choroid and retina (Brody et al. 1992; Vallee and Simell 2001).
Evidence (PubMed): 1737786
Follows, from another pathway: 1PYR-5COOH spontaneously hydrolyses to L-GluSS (in Proline catabolism)
Leads on, in another pathway, to: carbamoyl phosphate + ornithine => citrulline + orthophosphate (in Urea cycle)

Step 13: N-acetylaspartylglutamate synthase A ligates NAA, L-Glu forming NAAG
Inputs: L-Glu + NAASP + ATP
Outputs: ADP + NAAG + Pi + H+
Takes place in: cytosol
Catalysed by: RIMKLA, RIMKLB, N-acetyl-L-aspartate-L-glutamate ligase activity
N-Acetylaspartylglutamate (NAAG) is found at high concentrations in the vertebrate nervous system. It is an agonist of group II metabotropic glutamate receptors. A number of other functions have been proposed for NAAG, including a role as a non-excitotoxic transport form of glutamate and a molecular water pump (Lodder-Gadaczek et al. 2011, Neale et al. 2011).
NAAG is synthesized by N-acetylaspartylglutamate synthase A (RIMKLA, NAAG synthetase A) and Beta-citrylglutamate synthase B (RIMKLB, NAAG synthetase B), which more efficiently catalyzes the synthesis of beta-citryl-L-glutamate (Collard et al. 2010, Lodder-Gadaczek et al. 2011).
Where:
  NAASP = N-acetyl-L-aspartate(2-)
  NAAG = Ac-Asp-Glu(3-)
  RIMKLA, RIMKLB = any of RIMKLA, RIMKLB
Evidence (PubMed): 21644997, 21454531, 20657015

Step 14: glutamine + pyruvate => 2-oxoglutaramate + alanine
Inputs: L-Gln + Pyruvate
Outputs: 2OGA + L-Ala
Takes place in: cytosol
Catalysed by: PXLP-KYAT1 dimer, L-glutamine:pyruvate transaminase activity (EC 2.6.1.15)
CCBL1 (KAT 1) catalyzes the reaction of glutamine and pyruvate to form 2-oxoglutaramate and alanine. The active form of CCBL1 is a homodimer with one molecule of pyridoxal phosphate bound to each monomer (Baran et al. 1994; Han et al. 2009; Rossi et al. 2004). The enzyme's cytosolic localization is inferred from that of recombinant protein overexpressed in transfected cells (Perry et al. 1995).
Where:
  2OGA = 2-oxoglutaramate
  L-Ala = L-alanine zwitterion
  PXLP-KYAT1 dimer = complex of 2 PXLP-K247-KYAT1
  PXLP-K247-KYAT1: with N6-pyridoxal phosphate-L-lysine at 247
Evidence (PubMed): 19338303, 7883047, 15364907, 8294935

Participating genes (14): ALDH18A1, GLS, GLS2, GLUD1, GLUD2, GLUL, GOT2, KYAT1, OAT, PYCR1, PYCR2, PYCR3, RIMKLA, RIMKLB